Curated chemical-gene interactions, Comparative Toxicogenomics Database
Organism: Drosophila melanogaster

Interactions in context:
- OR42A protein affects the susceptibility to the compound (PMID 21436880)

Effects on cell and tissue processes:
- the compound results in increased olfactory behavior (PMID 20797863)
- the compound results in increased positive regulation of negative chemotaxis (PMID 20797863)
- the compound results in decreased positive regulation of positive chemotaxis (PMID 20797863)
- the compound results in decreased positive regulation of response to food (PMID 20797863)

Compound: DEET (MeSH D003671)
